Soman
Sus scrofa, Comparative Toxicogenomics Database, MeSH D012999

Soman results in decreased activity of protein:
- ACHE (PMID 21414391)

Interactions in context:
- Physostigmine inhibits the reaction [Soman results in decreased activity of ACHE protein] (PMID 21414391)
- Pyridostigmine Bromide inhibits the reaction [Soman results in decreased activity of ACHE protein] (PMID 21414391)
